MNXR148344: Acetyl-CoA:gentamicin-C N3-acetyltransferase

Reaction: acetyl-CoA (MNXM1104266) + Gentamicin C (MNXM739925) = H(+) (MNXM1) + CoA (MNXM727276) + N3'-Acetylgentamicin C (MNXM740057)
Mass and charge balanced.
Compounds:
- acetyl-CoA (MNXM1104266; chebi:57288), C23H34N7O17P3S, charge -4, SMILES CC(=O)SCCNC(=O)CCNC(=O)[C@H](O)C(C)(C)COP(=O)([O-])OP(=O)([O-])OC[C@H]1O[C@@H](N2C=NC3=C2N=CN=C3N)[C@H](O)[C@@H]1OP(=O)([O-])[O-]
- Gentamicin C (MNXM739925; seedM:cpd11974), C19H42N5O7*2, charge 5, SMILES [*][NH2+]C([*])[C@@H]1CC[C@@H]([NH3+])[C@H](O[C@H]2[C@H](O)[C@@H](O[C@@H]3OC[C@](C)(O)[C@H]([NH2+]C)[C@H]3O)[C@H]([NH3+])C[C@@H]2[NH3+])O1
- H(+) (MNXM1; mnx:PROTON), H, charge 1, SMILES [H+]
- CoA (MNXM727276; chebi:57287), C21H32N7O16P3S, charge -4, SMILES CC(C)(COP(=O)([O-])OP(=O)([O-])OC[C@H]1O[C@@H](N2C=NC3=C2N=CN=C3N)[C@H](O)[C@@H]1OP(=O)([O-])[O-])[C@@H](O)C(=O)NCCC(=O)NCCS
- N3'-Acetylgentamicin C (MNXM740057; seedM:cpd12286), C21H43N5O8*2, charge 4, SMILES [*][NH2+]C([*])[C@@H]1CC[C@@H]([NH3+])[C@H](O[C@H]2[C@H](O)[C@@H](O[C@H]3OC[C@](C)(O)[C@H]([NH2+]C)[C@H]3O)[C@H]([NH3+])C[C@@H]2NC(C)=O)O1
EC numbers: 2.3.1.60 (gentamicin 3-N-acetyltransferase); 2.3.1.81 (aminoglycoside N(3)-acetyltransferase)

The same reaction in each source database:
- ModelSEED rxn06478 (Acetyl-CoA:gentamicin-C N3-acetyltransferase; Acetyl-CoA:gentamicin-C N3'-acetyltransferase; R03767; acetyl-CoA:gentamicin-C N3'-acetyltransferase; acetyl-CoA:gentamycin-C N3'-acetyltransferase; aminoglycoside acetyltransferase AAC(3)-1; gentamicin 3'-N-acetyltransferase; gentamycin 3'-N-acetyltransferase; gentamycin acetyltransferase I): Acetyl-CoA + Gentamicin C = CoA + H+ + N3'-Acetylgentamicin C
